# PIGO
Type: protein
Organism: Homo sapiens
Identifier: Q8TEQ8
Protein name: GPI ethanolamine phosphate transferase 3, catalytic subunit

Curated causal relations that act on it:
PIGG (GPI ethanolamine phosphate transferase 2, catalytic subunit) stabilizes PIGO by binding.
  Evidence (PMID 15632136; Cricetulus griseus, CHO cell): We show that the human homolog of Gpi7p, termed hGPI7, binds to and is stabilized by PIG-F and that hGPI7 competes with PIG-O for binding to PIG-F. PIG-F Binds to and Stabilizes hGPI7 and PIG-O Independently. These results are consistent with the hypothesis that overexpression of hGPI7 decreases the biosynthetic activity of PIG-O by decreasing the available PIG-F, thereby destabilizing PIG-O.

PIGF (GPI ethanolamine phosphate transferase, stabilizing subunit) destabilizes PIGO (indirect).
  Evidence (PMID 15632136; Cricetulus griseus, CHO cell): We show that the human homolog of Gpi7p, termed hGPI7, binds to and is stabilized by PIG-F and that hGPI7 competes with PIG-O for binding to PIG-F. PIG-F Binds to and Stabilizes hGPI7 and PIG-O Independently. These results are consistent with the hypothesis that overexpression of hGPI7 decreases the biosynthetic activity of PIG-O by decreasing the available PIG-F, thereby destabilizing PIG-O.